Regulator: sufentanil
Type: chemical
Organism: Homo sapiens
Identifier: CHEBI:9316

Targets:
sufentanil (chemical) up-regulates the activity of OPRM1 by chemical activation. PMID 21215785